enviPath rule 4-unsubstituted Phenol derivative > 4-Hydroxybenzoate derivative: [#8:10]([H])-[c:5]1[c:6]([H])[c:7]([H])[c:1]([H])[c:8]([H])[c:9]([H])1>>[#8:10]([H])-[c:5]1[c:6]([H])[c:7]([H])[c:1]([c:8]([H])[c:9]([H])1)-[#6](-[#8-])=O

[#8:10]([H])-[c:5]1[c:6]([H])[c:7]([H])[c:1]([H])[c:8]([H])[c:9]([H])1
[#8:10]([H])-[c:5]1[c:6]([H])[c:7]([H])[c:1]([c:8]([H])[c:9]([H])1)-[#6](-[#8-])=O